CDC50 (SGD:S000000690)
Organism: Saccharomyces cerevisiae S288C
Type: Gene Ontology causal activity model

Annotated activities:
- CDC50 acts in phospholipid translocation [genetic interaction: PMID 15090616]
- CDC50 acts in endocytosis [genetic interaction: PMID 16195350]
- CDC50 acts in actin cortical patch localization [genetic interaction: PMID 16195350]
- CDC50 acts in retrograde transport, endosome to Golgi [mutant phenotype: PMID 28057802]
- CDC50 acts in intracellular protein transport [mutant phenotype: PMID 16956384]
Other statements:
- CDC50 (contributes to aminophospholipid flippase activity) [genetic interaction: PMID 15090616]
- CDC50 (located in endoplasmic reticulum) [high throughput direct assay: PMID 26928762]
- CDC50 (located in late endosome membrane) [direct assay: PMID 12589066]
- CDC50 (located in trans-Golgi network) [direct assay: PMID 15090616]
- CDC50 (part of Cdc50p-Drs2p complex) [physical interaction: PMID 15090616]